L-isoleucine biosynthesis in Arabidopsis thaliana (Mouse-ear cress)

Class: Amino-acid biosynthesis

Sub-pathway: 2-oxobutanoate from L-threonine
Member: Reactive Intermediate Deaminase A, chloroplastic, gene RIDA (At3g20390), UniProt Q94JQ4, EC 3.5.99.10
  2-iminobutanoate + H2O = 2-oxobutanoate + NH4(+) [RHEA:39975] PMID:25070638
  2-iminopropanoate + H2O = pyruvate + NH4(+) [RHEA:40671] PMID:25070638
  Location: Plastid, chloroplast
  Function: Hydrolyzes the Ser-derived enamine/imine product of Thr dehydratase, protecting the plastidial branched-chain aminotransferase BCAT3 (AC Q9M401) from inactivation. Involved in Ile biosynthesis.
Step 1 of 1: Threonine dehydratase biosynthetic, chloroplastic, gene OMR1 (At3g10050), UniProt Q9ZSS6, EC 4.3.1.19
  L-threonine = 2-oxobutanoate + NH4(+) [RHEA:22108]
  Cofactors: pyridoxal 5'-phosphate
  Regulation: Allosterically inhibited by isoleucine. Strain GM11b is isoleucine feedback insensitive and is resistant to the antimetabolite L-O-methylthreonine.
  Location: Plastid, chloroplast

Sub-pathway: L-isoleucine from 2-oxobutanoate
Step 1 of 4: Acetolactate synthase small subunit 1, chloroplastic, gene AHASS1 (At2g31810), UniProt Q93YZ7
  Location: Plastid, chloroplast. Peroxisome
  Function: Regulatory subunit of acetohydroxy-acid synthase (PubMed:11389597, PubMed:11852076, PubMed:28388946). Involved in the feed-back inhibition by branched-chain amino acids (PubMed:11389597, PubMed:11852076, PubMed:28388946). Contains 2 repeats, each of them being able to activate partially the catalytic subunit (PubMed:11389597, PubMed:11852076). The enzyme reconstituted with the first repeat is inhibited by leucine, but not by valine or isoleucine and the enzyme reconstituted with the second repeat is not inhibited by any branched-chain amino acid (PubMed:11389597, PubMed:11852076). In vitro, inhibited by valine and leucine, but not isoleucine (PubMed:28522547). Involved in valine and leucine homeostasis (PubMed:28522547). Required for reproductive development and sodium homeostasis (PubMed:28388946). May play a role under prolonged flooding or oxygen deficiency (PubMed:34834615).
Step 1 of 4: Acetolactate synthase small subunit 2, chloroplastic, gene AHASS2 (At5g16290), UniProt Q9FFF4
  Location: Plastid, chloroplast. Peroxisome
  Function: Regulatory subunit of acetohydroxy-acid synthase (PubMed:20497381, PubMed:28388946). Involved in the feed-back inhibition by branched-chain amino acids but not in herbicide tolerance (PubMed:20497381, PubMed:28388946). May play a role in valine and isoleucine-mediated feedback inhibition in roots (PubMed:28388946). In vitro, inhibited by valine, but not leucine or isoleucine (PubMed:28522547). Required for reproductive development and sodium homeostasis (PubMed:28388946).
Step 1 of 4: Acetolactate synthase, chloroplastic, gene ALS (At3g48560), UniProt P17597, EC 2.2.1.6
  2 pyruvate + H(+) = (2S)-2-acetolactate + CO2 [RHEA:25249]
  Cofactors: Mg(2+), FAD, thiamine diphosphate
  Regulation: Inhibited by asymmetric aryl disulfides, triazolopyrimidine sulfonanilide compounds, isatin derivatives, and sulfonylurea and imidazolinone herbicides. Insensitive to feed-back inhibition by branched-chain amino acids.
  Location: Plastid, chloroplast
  Function: Catalyzes the formation of acetolactate from pyruvate, the first step in valine and isoleucine biosynthesis.
Step 2 of 4: Ketol-acid reductoisomerase, chloroplastic, gene At3g58610, UniProt Q05758, EC 1.1.1.86
  (2R)-2,3-dihydroxy-3-methylbutanoate + NADP(+) = (2S)-2-acetolactate + NADPH + H(+) [RHEA:22068]
  (2R,3R)-2,3-dihydroxy-3-methylpentanoate + NADP(+) = (S)-2-ethyl-2-hydroxy-3-oxobutanoate + NADPH + H(+) [RHEA:13493]
  Cofactors: Mg(2+)
  Location: Plastid, chloroplast
Step 3 of 4: Dihydroxy-acid dehydratase, chloroplastic, gene DHAD (At3g23940), UniProt Q9LIR4, EC 4.2.1.9
  (2R)-2,3-dihydroxy-3-methylbutanoate => 3-methyl-2-oxobutanoate + H2O [RHEA:24809] PMID:29995859
  (2R,3R)-2,3-dihydroxy-3-methylpentanoate => (S)-3-methyl-2-oxopentanoate + H2O [RHEA:27694]
  Cofactors: [2Fe-2S] cluster, Mg(2+)
  Regulation: Is highly competitively inhibited by the fungal sesquiterpenoid aspterric acid, which is effective as a herbicide in spray applications.
  Location: Plastid, chloroplast
  Function: Functions in the biosynthesis of branched-chain amino acids. Catalyzes the dehydration of (2R,3R)-2,3-dihydroxy-3-methylpentanoate (2,3-dihydroxy-3-methylvalerate) into 2-oxo-3-methylpentanoate (2-oxo-3-methylvalerate) and of (2R)-2,3-dihydroxy-3-methylbutanoate (2,3-dihydroxyisovalerate) into 2-oxo-3-methylbutanoate (2-oxoisovalerate), the penultimate precursor to L-isoleucine and L-valine, respectively.
  Evidence for the pathway: curator inference (PMID:12242394)
Step 4 of 4: Branched-chain-amino-acid aminotransferase 2, chloroplastic, gene BCAT2 (At1g10070), UniProt Q9M439, EC 2.6.1.42
  L-leucine + 2-oxoglutarate = 4-methyl-2-oxopentanoate + L-glutamate [RHEA:18321] PMID:18318836
  L-isoleucine + 2-oxoglutarate = (S)-3-methyl-2-oxopentanoate + L-glutamate [RHEA:24801] PMID:18318836
  L-valine + 2-oxoglutarate = 3-methyl-2-oxobutanoate + L-glutamate [RHEA:24813] PMID:18318836
  Cofactors: pyridoxal 5'-phosphate
  Location: Plastid, chloroplast
  Function: Converts 2-oxo acids to branched-chain amino acids. Shows activity with L-Leu, L-Ile and L-Val as amino donors and 2-oxoglutarate as an amino acceptor, but no activity for D-isomers of Leu, Ile, Val, Asp, Glu or Ala.
Step 4 of 4: Branched-chain-amino-acid aminotransferase 3, chloroplastic, gene BCAT3 (At3g49680), UniProt Q9M401, EC 2.6.1.42, 2.6.1.88
  L-leucine + 2-oxoglutarate = 4-methyl-2-oxopentanoate + L-glutamate [RHEA:18321] PMID:18162591
  L-isoleucine + 2-oxoglutarate = (S)-3-methyl-2-oxopentanoate + L-glutamate [RHEA:24801] PMID:18162591
  L-valine + 2-oxoglutarate = 3-methyl-2-oxobutanoate + L-glutamate [RHEA:24813] PMID:18162591
  a 2-oxocarboxylate + L-methionine = 4-methylsulfanyl-2-oxobutanoate + an L-alpha-amino acid [RHEA:31763] PMID:18162591
  Cofactors: pyridoxal 5'-phosphate
  Regulation: Inhibited by Ser- or Thr-derived imine.
  Location: Plastid, chloroplast
Step 4 of 4: Branched-chain-amino-acid aminotransferase 5, chloroplastic, gene BCAT5 (At5g65780), UniProt Q9FYA6, EC 2.6.1.42
  L-leucine + 2-oxoglutarate = 4-methyl-2-oxopentanoate + L-glutamate [RHEA:18321]
  L-isoleucine + 2-oxoglutarate = (S)-3-methyl-2-oxopentanoate + L-glutamate [RHEA:24801]
  L-valine + 2-oxoglutarate = 3-methyl-2-oxobutanoate + L-glutamate [RHEA:24813]
  Cofactors: pyridoxal 5'-phosphate
  Location: Plastid, chloroplast
  Function: Converts 2-oxo acids to branched-chain amino acids. Acts on leucine, isoleucine and valine (By similarity).
Step 4 of 4: Branched-chain-amino-acid aminotransferase 6, gene BCAT6 (At1g50110), UniProt Q9LPM9, EC 2.6.1.42
  L-leucine + 2-oxoglutarate = 4-methyl-2-oxopentanoate + L-glutamate [RHEA:18321]
  L-isoleucine + 2-oxoglutarate = (S)-3-methyl-2-oxopentanoate + L-glutamate [RHEA:24801]
  L-valine + 2-oxoglutarate = 3-methyl-2-oxobutanoate + L-glutamate [RHEA:24813]
  Cofactors: pyridoxal 5'-phosphate
  Location: Cytoplasm
